L-fucose degradation in Salmonella heidelberg (strain SL476)

Class: Carbohydrate degradation

Sub-pathway: L-lactaldehyde and glycerone phosphate from L-fucose
Step 1 of 3: L-fucose isomerase, gene fucI (SeHA_C3186), UniProt B4TGN3, EC 5.3.1.25
  L-fucose = L-fuculose [RHEA:17233]
  Cofactors: Mn(2+)
  Location: Cytoplasm
  Evidence for the pathway: by sequence model
